# Nfatc2 (nuclear factor of activated T cells, cytoplasmic, calcineurin dependent 2)

Organism: Mus musculus
Source: TRRUST v2
Content: regulatory links found by sentence-based text mining and checked by hand

Activated targets (10):
- Acp5 (acid phosphatase 5, tartrate resistant): PMID 15314684
- Bace1 (beta-site APP cleaving enzyme 1): PMID 18081741
- Bcl2a1a (B cell leukemia/lymphoma 2 related protein A1a): PMID 18182578
- Egr3 (early growth response 3): PMID 10755616
- Ifng (interferon gamma): PMID 11520798, 10894164
- Il10 (interleukin 10): PMID 18962896
- Il12b (interleukin 12b): PMID 12876285
- Il21 (interleukin 21): PMID 15684054
- Il31 (interleukin 31): PMID 25595785
- Il4 (interleukin 4): PMID 11956291, 9200436, 10894164, 25037220, 8668213

Repressed targets (1):
- Ccna2 (cyclin A2): PMID 17637565

Targets, direction not stated (10):
- Ccr9 (C-C motif chemokine receptor 9): PMID 21148038
- Csf2 (colony stimulating factor 2 (granulocyte-macrophage)): PMID 8668213
- Cx3cr1 (C-X3-C motif chemokine receptor 1): PMID 15347678
- Icos (inducible T cell co-stimulator): PMID 17986443
- Il13 (interleukin 13): PMID 15229217
- Il2 (interleukin 2): PMID 16168555, 8668213, 9547358
- Il2ra (interleukin 2 receptor, alpha chain): PMID 9763616
- Il9 (interleukin 9): PMID 22427656
- Nfatc1 (nuclear factor of activated T cells, cytoplasmic, calcineurin dependent 1): PMID 16275763
- Tnf (tumor necrosis factor): PMID 8668213
